MNXR117339: RXN-12086.c

Reaction: 1,2,3-tributanoylglycerol (MNXM13156) + H2O (WATER) = H(+) (MNXM1) + butanoate (MNXM458) + (2S)-3-Hydroxy-1,2-propanediyl dibutanoate (MNXM9527)
Mass and charge balanced.
Compounds:
- 1,2,3-tributanoylglycerol (MNXM13156; chebi:35020), C15H26O6, charge 0, SMILES CCCC(=O)OCC(COC(=O)CCC)OC(=O)CCC
- H2O (WATER; mnx:WATER), H2O, charge 0, SMILES [H]O[H]
- H(+) (MNXM1; mnx:PROTON), H, charge 1, SMILES [H+]
- butanoate (MNXM458; chebi:17968), C4H7O2, charge -1, SMILES CCCC(=O)[O-]
- (2S)-3-Hydroxy-1,2-propanediyl dibutanoate (MNXM9527; chebi:177530), C11H20O5, charge 0, SMILES CCCC(=O)OC[C@H](CO)OC(=O)CCC
EC numbers: 3.1.1; 3.1.1.1 (carboxylesterase); 3.1.1.3 (triacylglycerol lipase)

The same reaction in each source database:
- MetaCyc RXN-12086: tributyrin + H2O => H+ + 1,2-dibutyrin + butanoate
- SABIO-RK 13499: H2O + Tributyrin = Butanoate + Dibutyrylglycerol
- ModelSEED rxn20048 (RXN-12086.c; GA 56; GEH; HORMONE SENSITIVE LIPASE; Lipase; Meito MY 30; PPL; Takedo 1969-4-9; Tributyrase; Triglyceride lipase; Tween hydrolase; Tweenase; Tweenesterase; amano AP; amano B; amano CE; amano CES; amano P; amno N-AP; butyrinase; cacordase; capalase L; glycerol ester hydrolase; glycerol-ester hydrolase; heparin releasable hepatic lipase; hepatic lipase; hepatic monoacylglycerol acyltransferase; lipase (ambiguous); lipazin; liver lipase; meito Sangyo OF lipase; post-heparin plasma protamine-resistant lipase; salt-resistant post-heparin lipase; steapsin; triacetinase; triacylglycerol acylhydrolase; triacylglycerol ester hydrolase; triacylglycerol lipase; tributyrin esterase; tributyrinase; triglyceridase; triglyceride hydrolase; triglyceride lipase; triolein hydrolase; tween-hydrolyzing esterase): H2O + Tributyrin = H+ + Butyrate + 1,2-dibutyrin
- ModelSEED rxn37573 (tween-hydrolyzing esterase; GA 56; GEH; HORMONE SENSITIVE LIPASE; Lipase; Meito MY 30; PPL; TRIACYLGLYCEROL-LIPASE-RXN.v.metaexp.BUTYRIC_ACID_CPD-13014_CPD-13040; Takedo 1969-4-9; Tributyrase; Triglyceride lipase; Tween hydrolase; Tweenase; Tweenesterase; amano AP; amano B; amano CE; amano CES; amano P; amno N-AP; butyrinase; cacordase; capalase L; glycerol ester hydrolase; glycerol-ester hydrolase; heparin releasable hepatic lipase; hepatic lipase; hepatic monoacylglycerol acyltransferase; lipase (ambiguous); lipazin; liver lipase; meito Sangyo OF lipase; post-heparin plasma protamine-resistant lipase; salt-resistant post-heparin lipase; steapsin; triacetinase; triacylglycerol acylhydrolase; triacylglycerol ester hydrolase; triacylglycerol lipase; tributyrin esterase; tributyrinase; triglyceridase; triglyceride hydrolase; triglyceride lipase; triolein hydrolase): H2O + Tributyrin = H+ + Butyrate + 1,2-dibutyrin
- ModelSEED rxn37646 (hepatic monoacylglycerol acyltransferase; GA 56; GEH; HORMONE SENSITIVE LIPASE; Lipase; Meito MY 30; PPL; TRIACYLGLYCEROL-LIPASE-RXN.d.plantexp.BUTYRIC_ACID_CPD-13014_CPD-13040; Takedo 1969-4-9; Tributyrase; Triglyceride lipase; Tween hydrolase; Tweenase; Tweenesterase; amano AP; amano B; amano CE; amano CES; amano P; amno N-AP; butyrinase; cacordase; capalase L; glycerol ester hydrolase; glycerol-ester hydrolase; heparin releasable hepatic lipase; hepatic lipase; lipase (ambiguous); lipazin; liver lipase; meito Sangyo OF lipase; post-heparin plasma protamine-resistant lipase; salt-resistant post-heparin lipase; steapsin; triacetinase; triacylglycerol acylhydrolase; triacylglycerol ester hydrolase; triacylglycerol lipase; tributyrin esterase; tributyrinase; triglyceridase; triglyceride hydrolase; triglyceride lipase; triolein hydrolase; tween-hydrolyzing esterase): H2O + Tributyrin = H+ + Butyrate + 1,2-dibutyrin
- ModelSEED rxn38354 (RXN-12086.e; GA 56; GEH; HORMONE SENSITIVE LIPASE; Lipase; Meito MY 30; PPL; Takedo 1969-4-9; Tributyrase; Triglyceride lipase; Tween hydrolase; Tweenase; Tweenesterase; amano AP; amano B; amano CE; amano CES; amano P; amno N-AP; butyrinase; cacordase; capalase L; glycerol ester hydrolase; glycerol-ester hydrolase; heparin releasable hepatic lipase; hepatic lipase; hepatic monoacylglycerol acyltransferase; lipase (ambiguous); lipazin; liver lipase; meito Sangyo OF lipase; post-heparin plasma protamine-resistant lipase; salt-resistant post-heparin lipase; steapsin; triacetinase; triacylglycerol acylhydrolase; triacylglycerol ester hydrolase; triacylglycerol lipase; tributyrin esterase; tributyrinase; triglyceridase; triglyceride hydrolase; triglyceride lipase; triolein hydrolase; tween-hydrolyzing esterase): H2O + Tributyrin = H+ + Butyrate + 1,2-dibutyrin
